# butyrophilin
Organism: Homo sapiens
Source: HGNC, functional category of intercellular communication
Parent category: receptor

Members (13):
1. BTN1A1, BTN2A1, BTN2A2, BTN2A3P, BTN3A1, BTN3A2, BTN3A3, BTNL10P, BTNL3, BTNL8, BTNL9, ERMAP, MOG